germ-line cyst formation enabled by dazl Drer
Organism: Danio rerio
Type: Gene Ontology causal activity model

Activities:
1. activity of dazl [mutant phenotype: PMID 33722898]
   is causally upstream of or within germ-line cyst formation [mutant phenotype: PMID 33722898]

Gene products: dazl